TRAPPC1
Type: protein
Organism: Homo sapiens
Identifier: Q9Y5R8
Protein name: Trafficking protein particle complex subunit 1

Targets:
1. TRAPPC1 is a component of TRAPP III complex, TRAPPC2 variant (complex). PMID 27066478
2. TRAPPC1 is a component of TRAPP III complex, TRAPPC2B variant (complex). PMID 27066478